Glycosaminoglycan degradation
Organism: Homo sapiens. WikiPathways WP4815.
Classified as: mucopolysaccharidosis type IIIB; mucopolysaccharidosis VI; mucopolysaccharidosis Ih; mucopolysaccharidosis II; mucopolysaccharidosis III; mucopolysaccharidosis IV; mucopolysaccharidosis I; classic metabolic pathway; mucopolysaccharidosis; glycosaminoglycan degradation pathway

Taken from KEGG: Glycosaminoglycan degradation - Homo sapiens (human).

Some genes such as NAGZ could not be found, these have been left on the diagram as unannotated GeneProducts.

Linked with a dotted arrow to the GeneProduct nodes are diseases caused by mutation in the respective gene.

Steps of the pathway (the order is not curated; it follows the arrows of the diagram):
1. Heparan sulfate biosynthesis -> Heparan sulfate (dashed line)
2. Heparan sulfate => (GlcA)2 (GlcN)1 (GlcNAc)1 (LIdoA)1 (S)4 (catalysed by (HPSE, HPSE2))
3. (GlcA)2 (GlcN)1 (GlcNAc)1 (LIdoA)1 (S)4 => (GlcA)2 (GlcN)1 (GlcNAc)1 (LIdoA)1 (S)3 (catalysed by IDS)
4. (GlcA)2 (GlcN)1 (GlcNAc)1 (LIdoA)1 (S)3 => (GlcA)2 (GlcN)1 (GlcNAc)1 (S)3 (catalysed by IDUA)
5. (GlcA)2 (GlcN)1 (GlcNAc)1 (S)3 => (GlcA)2 (GlcN)1 (GlcNAc)1 (S)2 (catalysed by SGSH)
6. (GlcA)2 (GlcN)1 (GlcNAc)1 (S)2 => (GlcA)2 (GlcNAc)2 (S)2 (catalysed by HGSNAT)
7. (GlcA)2 (GlcNAc)2 (S)2 => (GlcA)2 (GlcNAc)1 (S)2 (catalysed by NAGLU)
8. (GlcA)2 (GlcNAc)1 (S)2 => (GlcA)2 (GlcNAc)1 (S)1 (catalysed by GeneProduct)
9. (GlcA)2 (GlcNAc)1 (S)1 => (GlcA)1 (GlcNAc)1 (S)1 (catalysed by GUSB)
10. (GlcA)1 (GlcNAc)1 (S)1 => (GlcA)1 (GlcNAc)1 (catalysed by GNS)
11. Keratan sulfate biosynthesis -> Keratan sulfate (dashed line)
12. Keratan sulfate => (Gal)2 (GlcNAc)2 (S)3 (catalysed by GeneProduct)
13. (Gal)2 (GlcNAc)2 (S)3 => (Gal)2 (GlcNAc)2 (S)2 (catalysed by GALNS)
14. (Gal)2 (GlcNAc)2 (S)2 => (Gal)1 (GlcNAc)2 (S)2 (catalysed by GLB1)
15. (Gal)1 (GlcNAc)2 (S)2 => (Gal)1 (GlcNAc)2 (S)1 (catalysed by GNS)
16. (Gal)1 (GlcNAc)2 (S)2 => (Gal)1 (GlcNAc)1 (S)1 (catalysed by (HEXA, HEXB))
17. (Gal)1 (GlcNAc)2 (S)1 => (Gal)1 (GlcNAc)1 (S)1 (catalysed by (HEXA, HEXB))
18. Chondroitin sulfate biosynthesis -> Dermatan sulfate (dashed line)
19. Chondroitin sulfate biosynthesis -> Chondroitin sulfate (dashed line)
20. Dermatan sulfate => (GalNAc)2 (GlcA)1 (LIdoA)1 (S)3
21. (GalNAc)2 (GlcA)1 (LIdoA)1 (S)3 => (GalNAc)2 (GlcA)1 (LIdoA)1 (S)2 (catalysed by IDS)
22. (GalNAc)2 (GlcA)1 (LIdoA)1 (S)2 => (GalNAc)2 (GlcA)1 (S)2 (catalysed by IDUA)
23. (GalNAc)2 (GlcA)1 (S)2 => (GalNAc)2 (GlcA)1 (S)1 (catalysed by ARSB)
24. (GalNAc)2 (GlcA)1 (S)2 => (GalNAc)1 (GlcA)1 (S)1 (catalysed by HYAL4)
25. (GalNAc)2 (GlcA)1 (S)1 => (GalNAc)1 (GlcA)1 (S)1 (catalysed by HYAL4)
26. Chondroitin sulfate => (GalNAc)2 (GlcA)1 (S)2
27. hyaluronan => (GlcA)2 (GlcNAc)2 (catalysed by (HYAL2, HYAL4, HYAL1))
28. (GlcA)2 (GlcNAc)2 => (GlcA)1 (GlcNAc)2 (catalysed by GUSB)
29. (GlcA)1 (GlcNAc)2 => (GlcA)1 (GlcNAc)1 (catalysed by GeneProduct)
30. IDS -> OMIM:309900 Mucopolysaccharidosis, Type II (dashed line)
31. GALNS -> OMIM:253000 Mucopolysaccharidosis, Type IVA (dashed line)
32. GUSB -> OMIM:253220 Mucopolysaccharidosis, Type VII (dashed line)
33. IDUA -> OMIM:607014 Hurler Syndrome (dashed line)
34. GLB1 -> OMIM:230500 Gm1-Gangliosidosis, Type I; OMIM:253010 Mucopolysaccharidosis, Type IVB (dashed line)
35. SGSH -> OMIM:252900 Mucopolysaccharidosis, Type IIIA (dashed line)
36. ARSB -> OMIM:253200 Mucopolysaccharidosis, Type VI (dashed line)
37. GNS -> OMIM:252940 Mucopolysaccharidosis, Type IIID (dashed line)
38. NAGLU -> OMIM:252920 Mucopolysaccharidosis, Type IIIB (dashed line)
39. GlcAbeta is linked to GlcNAcbeta (cleaved by GUSB)
40. GlcNAcbeta is linked to GlcAbeta (cleaved by GeneProduct)
41. GlcAbeta is linked to GlcNAc (cleaved by GUSB)
42. OMIM:253220 Mucopolysaccharidosis, Type VII -> GUSB (dashed line)
43. GlcNAcbeta is linked to S (cleaved by ARSB)
44. GlcNAcbeta is linked to GlcAbeta (cleaved by HYAL4)
45. GlcAbeta is linked to GalNAc (cleaved by GUSB)
46. GalNAc is linked to S (cleaved by GALNS)
47. S is linked to Galbeta (inhibited by GALNS)
48. Galbeta is linked to GalbetaGlcNAcbeta (inhibited by GLB1)
49. GalbetaGlcNAcbeta is linked to S (inhibited by GNS)
50. GalbetaGlcNAcbeta is linked to Galbeta (inhibited by (HEXA, HEXB))
51. Galbeta is linked to GlcNAcalpha (inhibited by GLB1)
52. GlcNAcalpha is linked to S (inhibited by GNS)
53. S is linked to IdoAbeta (inhibited by IDS)
54. IdoAbeta is linked to GlcNalpha (cleaved by IDUA)
55. GlcNalpha is linked to GlcAbeta (cleaved by NAGLU)
56. GlcAbeta is linked to GlcNAcalpha (cleaved by GUSB)
57. GlcNAcalpha is linked to GlcAalpha (cleaved by NAGLU)
58. S is linked to GlcNalpha (cleaved by SGSH)
59. S is linked to GlcAbeta
60. S is linked to GlcNAcalpha (cleaved by GNS)
61. IdoAbeta is linked to S (cleaved by IDS)
62. IdoAbeta is linked to GalNAcbeta (cleaved by IDUA)
63. GalNAcbeta is linked to S (cleaved by ARSB)
64. GalNAcbeta is linked to GlcAbeta (cleaved by HYAL4)

Gene products (17): GNS, HPSE, GUSB, ARSB, IDUA, HEXA, HYAL2, SGSH, IDS, GALNS, HPSE2, HYAL4, GLB1, HYAL1, HGSNAT, NAGLU, HEXB

Small molecules: Dermatan sulfate, Keratan sulfate, hyaluronan, (GalNAc)1 (GlcA)1 (S)1, (GlcA)1 (GlcNAc)2, (GlcA)2 (GlcNAc)2, Heparan sulfate, (GalNAc)2 (GlcA)1 (LIdoA)1 (S)3, (GlcA)1 (GlcNAc)1, (GlcA)2 (GlcN)1 (GlcNAc)1 (LIdoA)1 (S)4, (GlcA)1 (GlcNAc)1 (S)1, (GalNAc)2 (GlcA)1 (S)2, (GalNAc)2 (GlcA)1 (LIdoA)1 (S)2, (GlcA)2 (GlcN)1 (GlcNAc)1 (LIdoA)1 (S)3, (GalNAc)2 (GlcA)1 (S)1, (GlcA)2 (GlcNAc)1 (S)1, Chondroitin sulfate, (GlcA)2 (GlcN)1 (GlcNAc)1 (S)3, (GlcA)2 (GlcN)1 (GlcNAc)1 (S)2, (GlcA)2 (GlcNAc)2 (S)2, (GlcA)2 (GlcNAc)1 (S)2, (Gal)2 (GlcNAc)2 (S)3, (Gal)2 (GlcNAc)2 (S)2, (Gal)1 (GlcNAc)2 (S)2, (Gal)1 (GlcNAc)2 (S)1, (Gal)1 (GlcNAc)1 (S)1

Diagram labels: Hyaluronan; Chondroitin sulfate; Heparan sulfate; Keratan sulfate; Dermatan sulfate
References:
- Glycosaminoglycan degradation - Homo sapiens (human) KEGG. KEGG Pathway hsa00531
- Ghiselli G et al. (2016) Drugs affecting glycosaminoglycan metabolism. Drug Discov Today. PMID 27217160